Catabolic pathway for aromatic compounds in C
Metabolic engineering of Corynebacterium glutamicum for the production of cis, cis-muconic acid from lignin. Judith Becker, et al. Microb Cell Fact. 2018;17:115. PMC6054733, F1

Catabolic pathway for aromatic compounds in C. glutamicum. The displayed reactions comprise the degradation routes for benzoic acid, catechol, and phenol. BenABC benzoate 1,2-diogygenase, BenD benzoate cis-diol dehydrogenase, CatA catechol 1,2-dioxygenase, CatB muconate cycloisomerase, Phe phenol 2-monooxygenase

Automatic matches of the figure's words to Homo sapiens gene names (unchecked): TYRP1, CISH
